Compound: (2E)-Octadecenoyl-CoA
KEGG compound C16218
Also called: trans-Octadec-2-enoyl-CoA

Properties:
- Formula: C39H68N7O17P3S
- Exact mass: 1031.3605
- Mol weight: 1031.98

Reactions:
- 3-Hydroxyoctadecanoyl-CoA <=> (2E)-Octadecenoyl-CoA + H2O (R07760, EC 4.2.1.134)
- (2E)-Octadecenoyl-CoA + NADPH + H+ <=> Stearoyl-CoA + NADP+ (R07761, EC 1.3.1.93)

Pathways:
- Fatty acid metabolism (map01212)

Classification:
- Lipids > FA  Fatty acyls > FA07 Fatty esters > FA0705 Fatty acyl CoAs

Cross-references:
- PubChem: 47205526
- ChEBI: 50570
- LIPIDMAPS: LMFA07050385
- J-GLOBAL: J2.799.062B
